MNXR133442: kynureninase

Reaction: L-alanine (MNXM1105732) + 4-Fluoroanthranilate (MNXM166362) = 4-Fluoro-L-kynurenine (MNXM166359) + H2O (WATER)
Not balanced or not checked.
Compounds:
- L-alanine (MNXM1105732; chebi:57972), C3H7NO2, charge 0, SMILES C[C@H]([NH3+])C(=O)[O-]
- 4-Fluoroanthranilate (MNXM166362; sabiorkM:22875), C7H5FNO2, charge -1, SMILES NC1=C(C(=O)[O-])C=CC(F)=C1
- 4-Fluoro-L-kynurenine (MNXM166359; sabiorkM:22876)
- H2O (WATER; mnx:WATER), H2O, charge 0, SMILES [H]O[H]
EC numbers: 3.7.1.3 (kynureninase)

The same reaction in each source database:
- SABIO-RK 7747: H2O + 4-Fluoro-L-kynurenine = L-Alanine + 4-Fluoroanthranilate
